Left side:
- tetradecanoate: CHEBI:30807; formula C14H27O2, charge -1; SMILES CCCCCCCCCCCCCC(=O)[O-]
- holo-[ACP]: GENERIC:9685; reactive part O-(pantetheine-4'-phosphoryl)-L-serine residue (CHEBI:64479)
- ATP [ATP(4−)]: CHEBI:30616; formula C10H12N5O13P3, charge -4; SMILES Nc1ncnc2c1ncn2[C@@H]1O[C@H](COP(=O)([O-])OP(=O)([O-])OP(=O)([O-])[O-])[C@@H](O)[C@H]1O
Right side:
- tetradecanoyl-[ACP]: GENERIC:9648; reactive part O-(S-tetradecanoylpantetheine-4'-phosphoryl)-L-serine residue (CHEBI:78477)
- AMP [adenosine 5'-monophosphate(2−)]: CHEBI:456215; formula C10H12N5O7P, charge -2; SMILES Nc1ncnc2c1ncn2[C@@H]1O[C@H](COP(=O)([O-])[O-])[C@@H](O)[C@H]1O
- diphosphate [diphosphate(3−)]: CHEBI:33019; formula HO7P2, charge -3; SMILES O=P([O-])([O-])OP(=O)([O-])O
Reaction SMILES (left to right): CCCCCCCCCCCCCC(=O)[O-].*N[C@@H](COP(=O)([O-])OCC(C)(C)[C@@H](O)C(=O)NCCC(=O)NCCS)C(*)=O.NC1=NC=NC2=C1N=CN2[C@@H]1O[C@H](COP(=O)([O-])OP(=O)([O-])OP(=O)([O-])[O-])[C@@H](O)[C@H]1O>>*N[C@@H](COP(=O)([O-])OCC(C)(C)[C@@H](O)C(=O)NCCC(=O)NCCSC(=O)CCCCCCCCCCCCC)C(*)=O.NC1=NC=NC2=C1N=CN2[C@@H]1O[C@H](COP(=O)([O-])[O-])[C@@H](O)[C@H]1O.O=P([O-])([O-])OP(=O)([O-])O
Status: approved, chemically balanced.

Enzymes curated in Swiss-Prot (2 proteins, 1 organisms):
- Mycobacterium tuberculosis (strain ATCC 25618 / H37Rv): fadD32, Long-chain-fatty-acid--AMP ligase FadD32 (O53580; physiological direction left-to-right; experimental; PMID:19477415); fadD10, Medium/long-chain-fatty-acid--[acyl-carrier-protein] ligase FadD10 (P9WQ55; physiological direction left-to-right; experimental; PMID:23625916)

Literature: PMID:23625916

These participants make up RHEA:64888: tetradecanoate + holo-[ACP] + ATP = tetradecanoyl-[ACP] + AMP + diphosphate
Gene Ontology function: GO:0008922 long-chain fatty acid [acyl-carrier-protein] ligase activity
Cross-references: MetaCyc RXN-13266
Comment: Multi-step reaction: RHEA:43704 and RHEA:64892
Specific form of: a long-chain fatty acid + holo-[ACP] + ATP = a long-chain fatty acyl-[ACP] + AMP + diphosphate (RHEA:45588)
